GEMIN5 (Homo sapiens): relations recorded in Comparative Toxicogenomics Database
This database curates links between chemicals and genes. Its gene-to-gene pairs are inferred by rule, often only because both genes are linked to the same chemical, so the cited papers may not show a direct effect.

GEMIN5 has its expression controlled by INS [PMID 28628672]; PPARA [PMID 19710929].
GEMIN5 has its state changed by OGA.
GEMIN5 is affected by 17beta-estradiol [PMID 31614463]; 3-isobutyl-1-methyl-7H-xanthine [PMID 28628672]; 4,4'-sulfonyldiphenol [PMID 28628672]; CGP 52608 [PMID 28238834]; Copper [PMID 20971185]; FR900359 [PMID 37730182]; Lactic Acid [PMID 30851411]; acrylamide [PMID 32763439]; aflatoxin B1 [PMID 27153756]; all-trans-retinoic acid [PMID 33167477]; antimycin A [PMID 33512557]; benzo[a]pyrene diol epoxide I [PMID 20382639]; bisphenol A [PMID 37567409]; bisphenol F [PMID 28628672]; caffeine [PMID 35688186]; cisplatin [PMID 27594783]; copper(II) oxide [PMID 22077320]; copper(II) sulfate [PMID 19549813]; coumarin [PMID 35688186]; dexamethasone [PMID 28628672]; dicrotophos [PMID 28302478]; doxorubicin [PMID 29803840]; enzyme inhibitor [PMID 23301498]; ethyl methanesulfonate [PMID 23649840]; formaldehyde [PMID 23649840].
GEMIN5 is affected by hydrogen peroxide [PMID 20044591]; indometacin [PMID 28628672]; ivermectin [PMID 32959892]; lead(0) [PMID 31636367]; methyl methanesulfonate [PMID 23649840]; nickel atom [PMID 23195993]; ozone [PMID 35430440]; picoxystrobin [PMID 33512557]; pirinixic acid [PMID 19710929]; potassium chromate [PMID 22714537]; ribonucleotide; sodium arsenite [PMID 30528433]; sunitinib [PMID 31533062]; urethane [PMID 28818685]; valproic acid [PMID 29154799].
GEMIN5 is in a complex with RORA.